MNXR126508: (3R)-beta-leucine:NAD+ oxidoreductase(deaminating)

Reaction: NADH (MNXM10) + H(+) (MNXM1) + 4-methyl-3-oxopentanoate (MNXM3851) + NH4(+) (MNXM729302) = (3R)-beta-leucine (MNXM2297) + NAD(+) (MNXM8) + H2O (WATER)
Mass and charge balanced.
Compounds:
- NADH (MNXM10; chebi:57945), C21H27N7O14P2, charge -2, SMILES NC(=O)C1=CN([C@@H]2O[C@H](COP(=O)([O-])OP(=O)([O-])OC[C@H]3O[C@@H](N4C=NC5=C4N=CN=C5N)[C@H](O)[C@@H]3O)[C@@H](O)[C@H]2O)C=CC1
- H(+) (MNXM1; mnx:PROTON), H, charge 1, SMILES [H+]
- 4-methyl-3-oxopentanoate (MNXM3851; chebi:62222), C6H9O3, charge -1, SMILES CC(C)C(=O)CC(=O)[O-]
- NH4(+) (MNXM729302; chebi:28938), H4N, charge 1, SMILES [H][N+]([H])([H])[H]
- (3R)-beta-leucine (MNXM2297; chebi:57428), C6H13NO2, charge 0, SMILES CC(C)[C@H]([NH3+])CC(=O)[O-]
- NAD(+) (MNXM8; chebi:57540), C21H26N7O14P2, charge -1, SMILES NC(=O)C1=CC=C[N+]([C@@H]2O[C@H](COP(=O)([O-])OP(=O)([O-])OC[C@H]3O[C@@H](N4C=NC5=C4N=CN=C5N)[C@H](O)[C@@H]3O)[C@@H](O)[C@H]2O)=C1
- H2O (WATER; mnx:WATER), H2O, charge 0, SMILES [H]O[H]
EC numbers: 1.4.1.9 (leucine dehydrogenase)

The same reaction in each source database:
- Rhea 31051: (3R)-beta-leucine + NAD(+) + H2O = 4-methyl-3-oxopentanoate + NH4(+) + NADH + H(+)
- ModelSEED rxn02783 ((3R)-beta-leucine:NAD+ oxidoreductase(deaminating); (3R)-beta-Leucine:NAD+ oxidoreductase(deaminating); R03960): H2O + NAD + L-beta-Leucine = NADH + NH3 + H+ + beta-Ketoisocaproate
